Organisms with evidence: Botrytis cinerea
Source: MetaCyc
The source copy stores no step order; order and directions below are inferred from shared metabolites.

Reactions in order:
1. (2E,6E)-farnesyl diphosphate + H2O => presilphiperfolan-8β-ol + diphosphate (EC 4.2.3.74)
   enzyme: presilphiperfolan-8β-ol synthase, gene not recorded
   enzyme: presilphiperfolan-8beta-ol synthase [Botryotinia fuckeliana], encoded by BOT2
2. presilphiperfolan-8β-ol + 2 oxygen => botrydial (EC 4.2.3.-)
   no enzyme is linked to this step in the database

Genes (1): BOT2

Pathway name: botrydial biosynthesis

Identifier: PWY-6278
Pathway class: Sesquiterpenoid Biosynthesis
Expected taxonomic range: Fungi
References: PMID 17986079, 19035644, 19476353

Summary:
Gray mold is a disease caused by the necrotrophic fungus Botrytis cinerea. Several economically important crops and ornamental plants are affected by this disease. Two major phytotoxins are secreted by this filamentous fungus after infection; the sesquiterpene botrydial and the polyketide boticinic acid. These phytotoxins, along with reactive oxygen species, induce oxidative bursts in the host cells, killing the cells. This is followed by a range of fungal degrading exoenzymes that prepare the host tissue for ingestion by the fungus [PMID 17986079]. In grapes the infection can cause (under specific climatic conditions) the disease "la pourritude noble", otherwise known as 'noble rot'.

This pathway describes the production of botrydial. In microbes, the genes involved in terpene biosynthesis are often present in clusters [PMID 19035644]. The BcBot2 gene of Botrytis cinerea is part of cluster that contains five genes, and has been shown to encode a sesquiterpene synthase that produces presilphiperfolan-8β-ol, a precursor of botrydial [PMID 19035644].

The virulence factors of Botrytis cinerea are shared with other phytopathogens [PMID 17986079].
